MNXR138145: Holocarboxylase synthestase (biotin protein ligase)

Reaction: biotinyl-5'-AMP + Apocarboxylase (Lys residue) = H(+) + AMP + [propionyl-CoA:carbon-dioxide ligase (ADP-forming)]
Mass and charge balanced.
Compounds:
- biotinyl-5'-AMP (MNXM1104306; chebi:62414), C20H27N7O9PS, charge -1, SMILES NC1=NC=NC2=C1N=CN2[C@@H]1O[C@H](COP(=O)([O-])OC(=O)CCCC[C@@H]2SC[C@@H]3NC(=O)N[C@@H]32)[C@@H](O)[C@H]1O
- Apocarboxylase (Lys residue) (MNXM147044; biggM:apoC_Lys), C7H13N3O2*2, charge 0, SMILES [*]NC(=O)[C@H](CCCCN)NC([*])=O
- H(+) (MNXM1; mnx:PROTON), H, charge 1, SMILES [H+]
- AMP (MNXM728294; chebi:456215), C10H12N5O7P, charge -2, SMILES NC1=NC=NC2=C1N=CN2[C@@H]1O[C@H](COP(=O)([O-])[O-])[C@@H](O)[C@H]1O
- [propionyl-CoA:carbon-dioxide ligase (ADP-forming)] (MNXM728980; metacycM:Propionyl-CoA-CO2-ligases), C17H27N5O4S*2, charge 0, SMILES [*]NC(=O)[C@H](CCCCNC(=O)CCCC[C@@H]1SCC2NC(=O)NC21)NC([*])=O

The same reaction in each source database:
- BiGG BTNPL (Holocarboxylase synthestase (biotin protein ligase)): AMP C10H12N5O7P + H+ + Holocarboxylase (biotin covalent bound to Lys residue of apoC) = Biotinyl 5  AMP C20H27N7O9PS + Apocarboxylase (Lys residue)
- BiGG BTNPLm (Holocarboxylase synthestase (biotin protein ligase), mitochondrial): AMP C10H12N5O7P + H+ + Holocarboxylase (biotin covalent bound to Lys residue of apoC) = Apocarboxylase (Lys residue) + Biotinyl 5  AMP C20H27N7O9PS
